Hereditary Metabolic Bone Diseases: A Review of Pathogenesis, Diagnosis and Management
Hereditary Metabolic Bone Diseases: A Review of Pathogenesis, Diagnosis and Management. Nipith Charoenngam, et al. Genes (Basel). 2022 Oct;13(10):1880. PMC9601711, F1

Schematic representation vitamin D metabolism and hereditary disorders affecting vitamin D pathway. Copyright Holick 2022.

Possible Homo sapiens genes, matched automatically to the figure's text: CYP2R1, CYP3A4, WAS, DBP, VDR, HNRNPC, FGF23
